# Protodioscin
KEGG compound C08907

[Properties]
- Formula: C51H84O22
- Exact mass: 1048.5454
- Mol weight: 1049.20

[Reactions]
- Protodioscin + H2O <=> 26-Deglucoprotodioscin + D-Glucose (R10530, EC 3.2.1.186)

[Classification]
- Phytochemical compounds > Terpenoids > Steroids > Furostan

[Cross-references]
- CAS: 55056-80-9
- PubChem: 11099
- KNApSAcK: C00003585
- NIKKAJI: J445.547I
